Phenylurea Compounds
Rattus norvegicus, Comparative Toxicogenomics Database, MeSH D010671

Interactions in context:
- Phenylurea Compounds analog inhibits the reaction [Tetrachlorodibenzodioxin results in increased activity of AHR protein] (PMID 16788953)
